MNXR200152: reaction in the MetaNetX namespace

Reaction: ATP (MNXM3) + CoA (MNXM727276) + (9S,13S,15Z)-12-oxophyto-10,15-dienoate (MNXM729361) = ADP (MNXM40333) + (10Z,15Z)-12-oxophytodienoyl-CoA (MNXM745505) + phosphate (MNXM9)
Mass and charge balanced.
EC numbers: 6.2.1

The same reaction in each source database:
- MetaCyc RXN-23598: (9S,13S,15Z)-12-oxophyto-10,15-dienoate + coenzyme A + ATP => (15Z)-12-oxophyto-10,15-dienoyl-CoA + ADP + phosphate
